# Sorafenib tosylate (USAN)
KEGG drug D06272
Also called: Sorafenib tosilate (JAN); Nexavar (TN)

[Properties]
  Formula: C21H16ClF3N4O3. C7H8O3S
  Exact mass: 636.1057
  Mol weight: 637.03

[Efficacy]
  Antineoplastic, Tyrosine kinase inhibitor

[Diseases]
  Hepatocellular carcinoma
  Renal cell carcinoma
  Thyroid carcinoma

[Targets]
  RAF1
  BRAF
  FLT3 (CD135)
  PDGFRB
  VEGFR2 (KDR)
  VEGFR3 (FLT4)
  KIT (CD117)
  RET

[Pathways of the targets]
  MAPK signaling pathway (hsa04010)
  ErbB signaling pathway (hsa04012)
  VEGF signaling pathway (hsa04370)
  Pathways in cancer (hsa05200)
  Renal cell carcinoma (hsa05211)
  Thyroid cancer (hsa05216)
  Hepatocellular carcinoma (hsa05225)

[Class]
  Antineoplastic
  DG01918  Tyrosine kinase inhibitor

[Classification]
  Anatomical Therapeutic Chemical (ATC) classification > L ANTINEOPLASTIC AND IMMUNOMODULATING AGENTS > L01 ANTINEOPLASTIC AGENTS > L01E PROTEIN KINASE INHIBITORS > L01EX Other protein kinase inhibitors > L01EX02 Sorafenib
  USP drug classification > Antineoplastics > Molecular Target Inhibitors > Multitargeted Kinase Inhibitors > Sorafenib
  Therapeutic category of drugs in Japan > 4  Agents affecting cellular function > 42  Antineoplastics > 429  Miscellaneous > 4291  Other Antitumors
  Drug groups > Antineoplastic > DG01918  Tyrosine kinase inhibitor > DG00713  Sorafenib
  Target-based classification of drugs > Protein kinases > Serine/threonine kinases > TKL group > BRAF
  Target-based classification of drugs > Protein kinases > Serine/threonine kinases > TKL group > RAF1
  Target-based classification of drugs > Protein kinases > Receptor tyrosine kinases (RTK) > PDGFR family > PDGFRB
  Target-based classification of drugs > Protein kinases > Receptor tyrosine kinases (RTK) > PDGFR family > KIT (CD117)
  Target-based classification of drugs > Protein kinases > Receptor tyrosine kinases (RTK) > PDGFR family > FLT3 (CD135)
  Target-based classification of drugs > Protein kinases > Receptor tyrosine kinases (RTK) > VEGFR family > VEGFR2 (KDR)
  Target-based classification of drugs > Protein kinases > Receptor tyrosine kinases (RTK) > VEGFR family > VEGFR3 (FLT4)
  Target-based classification of drugs > Protein kinases > Receptor tyrosine kinases (RTK) > RET family > RET
  New drug approvals in the USA [br08319.html] > New molecular entities and new therapeutic biological products
  New drug approvals in Europe [br08329.html] > European public assessment reports (EPAR) authorised medicine
  New drug approvals in Japan [br08318.html] > Drugs with new active ingredients
  New drug approvals in the USA, Europe and Japan [br08328.html] > Approval dates by FDA, EMA and PMDA

[Comment]
  Therapeutic category: 4291
  ATC code: L01EX02
  Chemical structure group: DG00713
  Product (DG00713): D06272<JP/US>

[Cross-references]
  CAS: 475207-59-1
  PubChem: 47207930
  LigandBox: D06272
